Target: DDX18
Organism: Homo sapiens
Identifier: Q9NVP1
Protein name: ATP-dependent RNA helicase DDX18

Regulation collected from pathway and interaction resources:
ATR (Serine/threonine-protein kinase ATR) acts on DDX18 [SPIKE; PMID 18077418]
Signalling regulators without a cited paper, each activates DDX18: MAX, MYC [Wang]
MYC (Myc proto-oncogene protein) induces transcription of DDX18 [DoRothEA-A, DoRothEA-reviews, HTRI, HTRIdb, RegNetwork, TFactS, TRED, TRRUST, DoRothEA confidence A; PMID 12747840, 14519204, 8861962]
HIF1A (Hypoxia-inducible factor 1-alpha) regulates transcription of DDX18 [ARACNe-GTEx, HTRIdb, JASPAR, PAZAR, DoRothEA confidence B; PMID 19828020, 21447827]
Binding partners, no direction known: APP [HINT, InnateDB; PMID 21244100, 21832049]; CRMP1 [HPRD, SPIKE; PMID 16169070]; MTA1 [HPRD, SPIKE; PMID 16169070]; PATJ [HPRD, SPIKE; PMID 16169070]

Intercellular roles and location: intracellular